# CACNA1A
Type: protein
Organism: Homo sapiens
Identifier: O00555
Protein name: Voltage-dependent P/Q-type calcium channel subunit alpha-1A

Curated causal relations that act on it:
- DCC (Netrin receptor DCC) up-regulates the activity of CACNA1A.
  Evidence (PMID 12827203; Homo sapiens): DCC activation by a netrin-1 gradient creates a high-level [Ca2+]i gradient by triggering LCC activity and by stimulating the cAMP–PKA pathway, which further activates LCC in the plasma membrane (PM) and Ca2+ channels in the ER.
- ANK2 (Ankyrin-2) up-regulates the quantity of CACNA1A by binding.
  Evidence (PMID 24394417; Mus musculus): Here, we demonstrate that ankyrin-B associates with Cav2.1 and Cav2.2 in cortex, cerebellum, and brain stem. Additionally, using in vitro and in vivo techniques, we demonstrate that ankyrin-B, via its membrane-binding domain, associates with a highly conserved motif in the DII/III loop domain of Cav2.1 and Cav2.2. Collectively, our findings identify an interaction between ankyrin-B and both Cav2.1 and Cav2.2 at the amino acid level that is necessary for proper Cav2.1 and Cav2.2 targeting in vivo.
- EPAS1 (Endothelial PAS domain-containing protein 1) increases the expression of CACNA1A by transcriptional regulation (indirect).
  Evidence (PMID 15833863; Homo sapiens): A second hypoxia-responsive factor, HIF-2, can activate many of the same genes as HIF-1. Ten genes were preferentially activated by HIF-2alpha, including two (CACNA1A and PTPRZ1) implicated in neurologic diseases.